Insl5 (MGI:MGI:1346085)
GO-CAM causal activity model. Organism: Mus musculus.

Annotated activities:
- Insl5 acts causally upstream of or within positive regulation of feeding behavior [genetic interaction: PMID 25028498]